influence of ras and rho proteins on g1 to s transition

Organism: Homo sapiens
Source: BioCarta (as imported by the Pathway Interaction Database) raccycdpathway

Outcomes:
- protein ubiquitination: activators (+): IKKs {active}
- G1/S transition of mitotic cell cycle: activators (+): Cyclin E/CDK2 {active}

Steps (the source gives no order; links and order are inferred where one step's product is used by another):

Reaction 1: Transport
NF-kappa-B {form 2} [cytoplasm] → NF-kappa-B {form 2} [nucleus]
Where:
  NF-kappa-B {form 2} = complex of p50, RELA
Next: step 2

Reaction 2: Gene expression
Product: CYCLIN D1 (CCND1)
Activators (+): NF-kappa-B {form 2} [nucleus]
Inhibited by: p21 (CDKN1A) | p27 (CDKN1B)
Next: step 3

Reaction 3: Complex assembly
CDK4 + CYCLIN D1 (CCND1) + CDK6 → CYCLIN D1/CDK4/CDK6
Where:
  CYCLIN D1/CDK4/CDK6 = complex of CDK4, CYCLIN D1 (CCND1), CDK6
Next: step 4

Reaction 4: Complex assembly
RB/E2F-1 → E2F-1 (E2F1) + RB (RB1) {active}
Takes place in: nucleus
Catalysed by: CYCLIN D1/CDK4/CDK6
Where:
  RB/E2F-1 = complex of RB (RB1), E2F-1 (E2F1)
Next: step 5

Reaction 5: Complex assembly
E2F-1 (E2F1) + DP-1 (TFDP1) → E2F-1/DP-1
Takes place in: nucleus
Where:
  E2F-1/DP-1 = complex of E2F-1 (E2F1), DP-1 (TFDP1)
Next: step 6

Reaction 6: Gene expression
Product: Cyclin E (CCNE1)
Activators (+): E2F-1/DP-1 [nucleus]
Next: step 7

Reaction 7: Complex assembly
Cyclin E (CCNE1) + CDK2 → Cyclin E/CDK2
Where:
  Cyclin E/CDK2 = complex of Cyclin E (CCNE1), CDK2
Next: step 8

Reaction 8
Cyclin E/CDK2 → Cyclin E/CDK2 {active}
Catalysed by: ARHA (RHOA) {active}
Where:
  Cyclin E/CDK2 {active} = complex of Cyclin E (CCNE1), CDK2
Next: step 9, G1/S transition of mitotic cell cycle

Reaction 9: Complex assembly
RB/E2F-1 → E2F-1 (E2F1) + RB (RB1) {active}
Takes place in: nucleus
Catalysed by: Cyclin E/CDK2 {active}
Next: step 5

Reaction 10
PIP2 → PIP3
Catalysed by: PI3K {active}
Where:
  PI3K {active} = complex of PI3K regulatory subunit polypeptide 1 (PIK3R1), phosphatidylinositol-4,5-bisphosphate 3-kinase (PIK3CA)
Next: step 11

Reaction 11
PDK-1 (PDPK1) → PDK-1 (PDPK1) {active}
Catalysed by: PIP3
Next: step 12

Reaction 12
AKT (AKT1) → AKT (AKT1) {active}
Catalysed by: PDK-1 (PDPK1) {active}
Next: step 14, step 13

Reaction 13
PAK1 → PAK1 {active}
Catalysed by: AKT (AKT1) {active}
Next: step 17

Reaction 14
IKKs → IKKs {active}
Catalysed by: AKT (AKT1) {active}
Where:
  IKKs = any of IKK-beta (IKBKB), IKK-alpha (CHUK), IKK3 (IKBKG)
  IKKs {active} = any of IKK-beta (IKBKB), IKK-alpha (CHUK), IKK3 (IKBKG)
Next: protein ubiquitination

Reaction 15
RAC1 → RAC1 {active}
Catalysed by: PI3K {active}
Next: step 16

Reaction 16
PAK1 → PAK1 {active}
Catalysed by: RAC1 {active}
Next: step 17

Reaction 17
RAF1 → RAF1 {active}
Catalysed by: PAK1 {active}
Next: step 19

Reaction 18
RAF1 → RAF1 {active}
Catalysed by: RAS (HRAS) {active}
Next: step 19

Reaction 19
MEK2 (MAP2K2) + MEK1 (MAP2K1) → MEK1 (MAP2K1) {active} + MEK2 (MAP2K2) {active}
Catalysed by: RAF1 {active}
Next: step 20

Reaction 20
ERK1 (MAPK3) + ERK2 (MAPK1) → ERK1 (MAPK3) {active} [cytoplasm] + ERK2 (MAPK1) {active} [cytoplasm]
Catalysed by: MEK1 (MAP2K1) {active} | MEK2 (MAP2K2) {active}
Next: step 21

Reaction 21: Transport
ERK1 (MAPK3) {active} [cytoplasm] + ERK2 (MAPK1) {active} [cytoplasm] → ERK2 (MAPK1) {active} [nucleus] + ERK1 (MAPK3) {active} [nucleus]

Reaction 22
p21 (CDKN1A) → p21 (CDKN1A) {inactive}
Catalysed by: ARHA (RHOA) {active}

Reaction 23
p27 (CDKN1B) → p27 (CDKN1B) {inactive}
Catalysed by: ARHA (RHOA) {active}

Participating genes (27): AKT1, CCND1, CCNE1, CDK2, CDK4, CDK6, CDKN1A, CDKN1B, CHUK, E2F1, HRAS, IKBKB, IKBKG, MAP2K1, MAP2K2, MAPK1, MAPK3, PAK1, PDPK1, PIK3CA, PIK3R1, RAC1, RAF1, RB1, RELA, RHOA, TFDP1